Pathway: pentose and glucuronate interconversion
Organism: Yersinia pestis bv. Antiqua (strain Nepal516)

Class: Carbohydrate metabolism

Member: Altronate oxidoreductase, gene uxaB (YPN_0449), UniProt Q1CMJ9, EC 1.1.1.58
  D-altronate + NAD(+) = keto-D-tagaturonate + NADH + H(+) [RHEA:17813]
  Evidence for the pathway: by sequence model
Member: Uronate isomerase, gene uxaC (YPN_0448), UniProt Q1CMK0, EC 5.3.1.12
  D-glucuronate = D-fructuronate [RHEA:13049]
  aldehydo-D-galacturonate = keto-D-tagaturonate [RHEA:27702]
  Evidence for the pathway: by sequence model
Member: Mannonate dehydratase, gene uxuA (YPN_2695), UniProt Q1CG57, EC 4.2.1.8
  D-mannonate = 2-dehydro-3-deoxy-D-gluconate + H2O [RHEA:20097]
  Cofactors: Fe(2+), Mn(2+)
  Evidence for the pathway: by sequence model
